Pathway figure: LAPTM5 regulated by FOXP3 promotes the malignant phenotypes of breast cancer through activating the Wnt/B‑catenin pathway
Paper: LAPTM5 regulated by FOXP3 promotes the malignant phenotypes of breast cancer through activating the Wnt/β‑catenin pathway. Sijia Han, et al. Oncol Rep. 2023 Mar;49(3):60. PMC9942259, F7
Text mining of the figure suggests these Homo sapiens genes: CCND1, MMP9, MMP2, FOXP3, LAPTM5, CDH2, CDH1

Caption: Underlying mechanism of LAPTM5 in breast cancer. LAPTM5 suppressed by FOXP3 promotes cell proliferation, migration, invasion, and epithelial-mesenchymal transition in breast cancer by activating the Wnt/β-catenin pathway. LAPTM5, lysosomal protein transmembrane 5; FOXP3, forkhead box protein 3.
